(3R,2'S)-myxol 2'-alpha-L-fucoside,donor:oxygen oxidoreductase
KEGG reaction R07557

## Equation
(3R,2'S)-Myxol 2'-alpha-L-fucoside + 2 Reduced acceptor + 2 Oxygen <=> (3S,2'S)-4-Ketomyxol 2'-alpha-L-fucoside + 2 Acceptor + 3 H2O

## Compounds
  H2O (C00001, H2O)
  Oxygen (C00007, O2)
  Acceptor (C00028)
  Reduced acceptor (C00030)
  (3R,2'S)-Myxol 2'-alpha-L-fucoside (C15941, C46H66O7)
  (3S,2'S)-4-Ketomyxol 2'-alpha-L-fucoside (C15942, C46H64O8)

## Substrate-product pairs
  (3R,2'S)-Myxol 2'-alpha-L-fucoside / (3S,2'S)-4-Ketomyxol 2'-alpha-L-fucoside (RC01991)

## Pathways
  Carotenoid biosynthesis (map00906)
  Biosynthesis of secondary metabolites (map01110)

## Enzymes
  zeaxanthin 4-ketolase (EC 1.14.99.64)

## Orthologs
  beta-carotene/zeaxanthin 4-ketolase (crtW, BKT, K09836)

## Comment
  beta-carotene ketolase(crtW)
